A drug

[Properties]
Formula: C7H10NO7P2. Na
Exact mass: 304.9830
Mol weight: 305.09

[Efficacy]
Antiresorptive, Osteoporosis agent, Farnesylpyrophosphate synthetase inhibitor

[Diseases]
Osteoporosis
Glucocorticoid-induced osteoporosis
Paget's disease of bone

[Targets]
FDPS

[Pathways of the targets]
Terpenoid backbone biosynthesis (hsa00900)

[Class]
Musculo-skeletal system agent
DG03232  Osteoporosis agent
DG01600  Bisphosphonate

Name of this drug: Risedronate sodium (USP)
KEGG drug D00942
Also called: Actonel (TN)

[Classification]
Anatomical Therapeutic Chemical (ATC) classification > M MUSCULO-SKELETAL SYSTEM > M05 DRUGS FOR TREATMENT OF BONE DISEASES > M05B DRUGS AFFECTING BONE STRUCTURE AND MINERALIZATION > M05BA Bisphosphonates > M05BA07 Risedronic acid
USP drug classification > Metabolic Bone Disease Agents > Bisphosphonates > Risedronate
Drug groups > Musculo-skeletal system agent > DG03232  Osteoporosis agent > DG01600  Bisphosphonate > DG00786  Risedronic acid
Drug classes > Musculo-skeletal system agent > DG03232  Osteoporosis agent
Target-based classification of drugs > Enzymes > Transferases (EC2) > Alkyl/Aryl transferases > FDPS

[Comment]
Bisphosphonate
ATC code: M05BA07
Chemical structure group: DG00786
Product (DG00786): D00942<US> D03234<JP/US> D11570<US>

[Cross-references]
CAS: 115436-72-1
PubChem: 7848005
LigandBox: D00942
NIKKAJI: J1.208.205C
